RPL9: pathway-derived functional interactions
Reactome functional interaction network. Organism: Homo sapiens.

- RPL9 acts on [catalysis, same complex, shared input] EEF1A1.
- RPL9 acts on [catalysis] EIF2S1, EIF2S2, EIF2S3.
- RPL9 acts on and is acted on by [catalysis, same complex, shared input] FAU, RPL10, RPL10A, RPL11, RPL12, RPL13, RPL13A, RPL14, RPL15, RPL17, RPL18, RPL18A, RPL19, RPL21, RPL22, RPL23, RPL23A, RPL24, RPL26, RPL27, RPL27A, RPL28, RPL29, RPL3, RPL30, RPL31, RPL32, RPL34, RPL35, RPL35A, RPL36, RPL36A, RPL37, RPL37A, RPL38, RPL39, RPL4, RPL41, RPL5, RPL6, RPL7, RPL7A, RPL8, RPLP0, RPLP1, RPLP2, RPS10, RPS11, RPS12, RPS13, RPS14, RPS15, RPS15A, RPS16, RPS17, RPS18, RPS19, RPS2, RPS20, RPS21, RPS23, RPS24, RPS25, RPS26, RPS27, RPS27A, RPS28, RPS29, RPS3, RPS3A, RPS4X, RPS4Y1, RPS5, RPS6, RPS7, RPS8, RPS9, RPSA, UBA52.
- RPL9 is acted on by [activation] DNAJC3, GRSF1.
- RPL9 is acted on by [catalysis, same complex, shared input] SECISBP2.
- RPL9 is acted on by [catalysis] SEC11A, SEC11C, SPCS1, SPCS2, SPCS3.
- RPL9 is functionally linked, without direction, to [same complex, shared input] CASC3, DDOST, EEFSEC, EIF4A3, EIF4G1, EIF5B, ETF1, GSPT1, GSPT2, IMPACT, MAGOH, MAGOHB, NCBP1, NCBP2, PABPC1, PPP2CA, PPP2R1A, PPP2R2A, RBM8A, RNPS1, RPN1, RPN2, SEC61B, SEC61G, SMG1, SMG5, SMG6, SMG7, SMG8, SMG9, SRP14, SRP19, SRP54, SRP68, SRP72, SRP9, SRPRA, SRPRB, SSR1, SSR2, SSR3, SSR4, TRAM1, UPF1, UPF2, UPF3A, UPF3B.
- RPL9 is functionally linked, without direction, to [same complex] EIF2AK4, GCN1.
- RPL9 is functionally linked, without direction, to [shared input] DCP1A, EEF2, EIF1AX, PNRC2.